Target: MUC7
Organism: Homo sapiens
Identifier: Q8TAX7
Protein name: Mucin-7

Regulation collected from pathway and interaction resources:
Binding partners, no direction known: AMY1A [HPRD, Lit-BM-17, SPIKE; PMID 16203048, 17145710]; AMY1C [Lit-BM-17, SPIKE; PMID 16203048]; HTN1 [Lit-BM-17, SPIKE; PMID 16203048, 17145710]; HTN3 [HPRD, SPIKE; PMID 16203048, 17145710]; LTF [HPRD, SPIKE; PMID 12766201, 16189514]; PRH2 [Lit-BM-17, SPIKE; PMID 16203048, 17145710]; STATH [Lit-BM-17, SPIKE; PMID 16203048, 17145710]

Intercellular roles and location: ecm, extracellular, intracellular, secreted